Reaction: H2O + 2-Aminobenzoyl-KTRSSKQ-N-(2,4-dinitrophenyl)ethylenediamine <-> SSKQ-N-(2,4-dinitrophenyl)ethylenediamine + 2-Aminobenzoyl-KTR (SABIO-RK)

Homo sapiens: Serine endopeptidases (EC 3.4.21), KLK6 (Q92876). Source: Substrate specificity of human kallikrein 6: salt and glycosaminoglycan activation effects (PMID 16321973).
  - 2-Aminobenzoyl-KTRSSKQ-N-(2,4-dinitrophenyl)ethylenediamine + H2O => 2-Aminobenzoyl-KTR + SSKQ-N-(2,4-dinitrophenyl)ethylenediamine; recombinant; pH 7.5, 37 °C; concentration(2-Aminobenzoyl-KTRSSKQ-N-(2,4-dinitrophenyl)ethylenediamine) 1e-07 to 1e-05 M, kcat 8.1 s^-1, Km(2-Aminobenzoyl-KTRSSKQ-N-(2,4-dinitrophenyl)ethylenediamine) 8e-06 M, concentration(unknown compound) 7.5e-09 to 1.5e-08 M, kcat/Km(2-Aminobenzoyl-KTRSSKQ-N-(2,4-dinitrophenyl)ethylenediamine) 1.012e+06 M^-1 s^-1
  - H2O + 2-Aminobenzoyl-KTRSSKQ-N-(2,4-dinitrophenyl)ethylenediamine => 2-Aminobenzoyl-KTR + SSKQ-N-(2,4-dinitrophenyl)ethylenediamine; recombinant; pH 9, 37 °C; concentration(2-Aminobenzoyl-KTRSSKQ-N-(2,4-dinitrophenyl)ethylenediamine) 1e-07 to 1e-05 M, concentration(unknown compound) 7.5e-09 to 1.5e-08 M, kcat 1.5 s^-1, kcat/Km(2-Aminobenzoyl-KTRSSKQ-N-(2,4-dinitrophenyl)ethylenediamine) 6.25e+05 M^-1 s^-1, Km(2-Aminobenzoyl-KTRSSKQ-N-(2,4-dinitrophenyl)ethylenediamine) 2.4e-06 M